MNXR196683: reaction in the MetaNetX namespace

Reaction: kauralexin B3 + a reduced flavin + O2 = kauralexin B2 + an oxidized flavin + H2O
Not balanced or not checked.
Compounds:
- kauralexin B3 (MNXM1365612; metacycM:CPD-13544), C20H27O3, charge -1, SMILES C[C@@]12CCC[C@@](C)(C=O)[C@H]1CC[C@]13C=C(C(=O)[O-])[C@H](CC[C@H]12)C3
- a reduced flavin (MNXM728238; chebi:62787), C12H11N4O2*, charge 0, SMILES [*]N1C2=CC(C)=C(C)C=C2NC2=C1NC(=O)NC2=O
- O2 (MNXM735438; chebi:15379), O2, charge 0, SMILES O=O
- kauralexin B2 (MNXM1368718; metacycM:CPD-13543), C20H26O4, charge -2, SMILES C[C@@]12CCC[C@@](C)(C(=O)[O-])[C@H]1CC[C@]13C=C(C(=O)[O-])[C@H](CC[C@H]12)C3
- an oxidized flavin (MNXM729100; chebi:60531), C12H8N4O2*, charge -1, SMILES [*]N1C2=CC(C)=C(C)C=C2N=C2C(=O)[N-]C(=O)N=C21
- H2O (WATER; mnx:WATER), H2O, charge 0, SMILES [H]O[H]
EC numbers: 1.14.14

The same reaction in each source database:
- MetaCyc RXN-12601: kauralexin B3 + dioxygen + a reduced [NADPH-hemoprotein reductase] => kauralexin B2 + H2O + an oxidized [NADPH-hemoprotein reductase] + H+
